# SH2 domain
Organism: Homo sapiens
Source: UniProt keyword, keyword

Members (108):
- ABL1, ABL2, BCAR3, BLK, BLNK, BMX, BTK, CHN1, CHN2, CISH, CLNK, CRK, CRKL, CSK, DAPP1, FER, FES, FGR, FRK, FYN, GRAP, GRAP2, GRAPL, GRB10, GRB14, GRB2, GRB7, HCK, HSH2D, INPP5D, INPPL1, ITK, JAK1, JAK2, JAK3, LCK, LCP2, LYN, MATK, NCK1, NCK2, PIK3R1, PIK3R2, PIK3R3, PLCG1, PLCG2, PTK6, PTPN11, PTPN6, RASA1
- RIN1, RIN2, RIN3, SH2B1, SH2B2, SH2B3, SH2D1A, SH2D1B, SH2D2A, SH2D3A, SH2D3C, SH2D4A, SH2D4B, SH2D5, SH2D6, SH2D7, SH3BP2, SHB, SHC1, SHC2, SHC3, SHC4, SHD, SHE, SHF, SLA, SLA2, SOCS1, SOCS2, SOCS3, SOCS4, SOCS5, SOCS6, SOCS7, SRC, SRMS, STAP1, STAP2, STAT1, STAT2, STAT3, STAT4, STAT5A, STAT5B, STAT6, SYK, TEC, TNS1, TNS2, TNS3
- TNS4, TXK, TYK2, VAV1, VAV2, VAV3, YES1, ZAP70